4-nitrocatechol 4-monooxygenase
Rhea reaction RHEA:34311

Enzyme classification: EC 1.14.13.166, 4-nitrocatechol 4-monooxygenase
Equation: 4-nitrocatechol + NADH + O2 = 2-hydroxy-1,4-benzoquinone + nitrite + NAD(+) + H2O
Participants:
- 4-nitrocatechol [2-hydroxy-4-nitrophenolate]: CHEBI:57730; formula C6H4NO4, charge -1; SMILES O=[N+]([O-])c1ccc([O-])c(O)c1
- NADH [NADH(2−)]: CHEBI:57945; formula C21H27N7O14P2, charge -2; SMILES NC(=O)C1=CN([C@@H]2O[C@H](COP(=O)([O-])OP(=O)([O-])OC[C@H]3O[C@@H](n4cnc5c(N)ncnc54)[C@H](O)[C@@H]3O)[C@@H](O)[C@H]2O)C=CC1
- O2 [dioxygen]: CHEBI:15379; formula O2, charge 0; SMILES O=O
- 2-hydroxy-1,4-benzoquinone [3,6-dioxocyclohexa-1,4-dien-1-olate]: CHEBI:58474; formula C6H3O3, charge -1; SMILES O=C1C=CC(=O)C([O-])=C1
- nitrite: CHEBI:16301; formula NO2, charge -1; SMILES O=N[O-]
- NAD(+) [NAD(1−)]: CHEBI:57540; formula C21H26N7O14P2, charge -1; SMILES NC(=O)c1ccc[n+]([C@@H]2O[C@H](COP(=O)([O-])OP(=O)([O-])OC[C@H]3O[C@@H](n4cnc5c(N)ncnc54)[C@H](O)[C@@H]3O)[C@@H](O)[C@H]2O)c1
- H2O [water]: CHEBI:15377; formula H2O, charge 0; SMILES O
Reaction SMILES (left to right): O=[N+]([O-])C1=CC=C([O-])C(O)=C1.NC(=O)C1=CN([C@@H]2O[C@H](COP(=O)([O-])OP(=O)([O-])OC[C@H]3O[C@@H](N4C=NC5=C4N=CN=C5N)[C@H](O)[C@@H]3O)[C@@H](O)[C@H]2O)C=CC1.O=O>>O=C1C=CC(=O)C([O-])=C1.O=N[O-].NC(=O)C1=CC=C[N+]([C@@H]2O[C@H](COP(=O)([O-])OP(=O)([O-])OC[C@H]3O[C@@H](N4C=NC5=C4N=CN=C5N)[C@H](O)[C@@H]3O)[C@@H](O)[C@H]2O)=C1.[H]O[H]
Status: approved, chemically balanced.
Gene Ontology function: GO:0018592 4-nitrocatechol 4-monooxygenase activity
Cross-references: MetaCyc RXN-11965

Enzymes curated in Swiss-Prot (2 proteins, 1 organisms):
- Rhodococcus opacus (Nocardia opaca): npcA, 4-nitrophenol 4-monooxygenase/4-nitrocatechol 2-monooxygenase, oxygenase component (Q6F4M8; experimental; PMID:9647818); npcB, 4-nitrophenol 4-monooxygenase/4-nitrocatechol 2-monooxygenase, reductase component (Q6F4M9; experimental; PMID:9647818)

Literature: PMID:9647818, PMID:15262926, PMID:8830701
